Target: PQBP1
Organism: Homo sapiens
Identifier: O60828
Protein name: Polyglutamine-binding protein 1

Regulation collected from pathway and interaction resources:
1. TXNL4A (Thioredoxin-like protein 4A) activates PQBP1 [BioGRID, HINT, HPRD, Lit-BM-17, Wang; PMID 10873650, 11054566, 24781215, 34133714]
2. LATS2 (Serine/threonine-protein kinase LATS2) acts on PQBP1 [PhosphoSite; PMID 34385679]
3. Signalling regulators without a cited paper, each activates PQBP1: GRK2, GRK5 [Wang]
4. Signalling regulators without a cited paper, each acts on PQBP1: TRIM24 [PhosphoPoint]
5. FOXP3 (Forkhead box protein P3) regulates transcription of PQBP1 [HTRIdb; PMID 20554955]
6. MYC (Myc proto-oncogene protein) induces transcription of PQBP1 [DoRothEA-A, HTRI, HTRIdb, RegNetwork, TRED, DoRothEA confidence A; PMID 12695333]
7. SOX2 (Transcription factor SOX-2) induces transcription of PQBP1 [ExTRI, NTNU.Curated; PMID 23874697]
8. Phosphorylation at Ser247 by LATS2 [PhosphoSite]
9. Binding partners, no direction known: ATXN1 [HPRD, SPIKE; PMID 12062018, 16713569]; CLTB [HPRD, SPIKE; PMID 16169070, 16713569]; EEF1A1 [HPRD, SPIKE; PMID 16169070, 16713569]; ERG28 [HPRD, SPIKE; PMID 16169070, 16713569]; GOLGA2 [HINT, IntAct; PMID 26871637, 25416956]; LRIF1 [HPRD, SPIKE; PMID 16169070]; LZTS2 [HINT, IntAct; PMID 26871637, 25416956]; MAPRE1 [HuRI, IntAct; PMID 25416956, 32296183]; MED31 [HPRD, SPIKE; PMID 16169070, 16713569]; POU3F2 [HPRD, Lit-BM-17, MPPI, SPIKE; PMID 10332029, 16713569]; RAB8A [HPRD, SPIKE; PMID 16169070, 16713569]; RCVRN [HPRD, SPIKE; PMID 16713569]; WBP11 [HINT, HPRD, IntAct, Lit-BM-17, MPPI, SPIKE; PMID 10593949, 11054566, 27314904, 33961781, 16713569, 25416956]

Intercellular roles and location: intracellular